2 5'-dehydroinosine + O2 = 2 9-riburonosylhypoxanthine + 2 H(+)
Rhea reaction RHEA:19957

Participants:
- 2 x 5'-dehydroinosine: CHEBI:27427; formula C10H10N4O5, charge 0; SMILES O=C[C@H]1O[C@@H](n2cnc3c(O)ncnc32)[C@H](O)[C@@H]1O
- O2 [dioxygen]: CHEBI:15379; formula O2, charge 0; SMILES O=O
- 2 x 9-riburonosylhypoxanthine [9-riburonosylhypoxanthine(1−)]: CHEBI:58218; formula C10H9N4O6, charge -1; SMILES O=C([O-])[C@H]1O[C@@H](n2cnc3c(=O)[nH]cnc32)[C@H](O)[C@@H]1O
- 2 x H(+) [hydron]: CHEBI:15378; formula H, charge 1; SMILES [H+]
Reaction SMILES (left to right): [H]C(=O)[C@H]1O[C@@H](N2C=NC3=C(O)N=CN=C32)[C@H](O)[C@@H]1O.[H]C(=O)[C@H]1O[C@@H](N2C=NC3=C(O)N=CN=C32)[C@H](O)[C@@H]1O.O=O>>O=C1NC=NC2=C1N=CN2[C@@H]1O[C@H](C(=O)[O-])[C@@H](O)[C@H]1O.O=C1NC=NC2=C1N=CN2[C@@H]1O[C@H](C(=O)[O-])[C@@H](O)[C@H]1O.[H+].[H+]
Status: approved, chemically balanced.
Cross-references: MetaCyc RXN-7803; KEGG R05822
Comment: Hoshino, M., Isono, Y., Sudo, T. Production of a new enzyme, nucleoside oxidase, by Pseudomonas maltophilia LB-86 Agric. Biol. Chem. 53, 399-403 (1989) Isono, Y, Sudo, T., Hoshino, M. Purification and reaction of a new enzyme, nucleoside oxidase. Agric. Biol. Chem. 53:1663-1669 (1989) RHEA:19957 part of RHEA:28651
